Reaction: H(+) [side 1] + ADP [side 1] + Megalomicin A [side 2] + phosphate [side 1] = ATP [side 1] + Megalomicin A [side 1] + H2O [side 1]
Mass and charge balanced. Transport between compartments.

The same reaction in each source database:
- ModelSEED: H2O [inside] + ATP [inside] + Megalomicin A [inside] = ADP [inside] + Phosphate [inside] + H+ [inside] + Megalomicin A [outside]

Names: xenobiotic-transporting ATPase; 3.6.3.44-RXN.ce.metaexp.CPD-12966_CPD-12966; ATP phosphohydrolase (steroid-exporting); ATP phosphohydrolase (xenobiotic-exporting); MDR protein; P-glycoprotein; PDR protein; multidrug-resistance protein; pleiotropic-drug-resistance protein; steroid-transporting ATPase
EC numbers: 3.6.3.44 (Transferred entry: 7.6.2.2)
Source identifiers: ModelSEED rxn18732
MetaNetX MNXR175035
